# Tenase complex

Organism: Homo sapiens
Cofactors: Calcium

## Subunits
Coagulation factor VIII (F8, UniProt P00451). Factor VIII, along with calcium and phospholipid, acts as a cofactor for factor IXa when it converts factor X to the activated form, factor Xa
Coagulation factor IX (F9, UniProt P00740), EC 3.4.21.22. Factor IX is a vitamin K-dependent plasma protein that participates in the intrinsic pathway of blood coagulation by converting factor X to its active form in the presence of Ca(2+) ions, phospholipids, and factor VIIIa

## Reactions catalysed
Coagulation factor X => Coagulation factor Xa

## Reactions it takes part in
Coagulation factor IXa + Coagulation factor VIII => Tenase complex